Pathway figure: Mechanisms of action of clinically studied CAR-T targets in gliomas
Paper: Advances in CAR-T therapy for central nervous system tumors. Delian Zhou, et al. Biomark Res. 2024;12(NA). PMC11539471, F2
Candidate Homo sapiens genes, from OCR of the figure and alias matching: IL13, EPHA2, IL13RA2, VEGFA, STAT6, STAT3, MTOR

Caption: The mechanisms of action of clinically studied CAR-T targets in gliomas. EGFRvIII promotes GBM development mainly by enhancing the EGFRvIII-PI3K-AKT signalling pathway, EGFRvIII-Ras-Raf-MEK-ERK/MAPK signalling pathway and EGFRvIII-JAK-STAT signalling pathway; IL-13Rα2 competitively binds to IL-13, thereby inhibiting the STAT6 signaling pathway, promoting tumor cell invasion, metastasis, and proliferation, and inhibiting tumor cell apoptosis; Tumor formation via MAPK/ERK and PI3K/AKT/mTOR signalling pathways when HER2 gene expression is aberrant or GD2 is expressed; B7H3 enhanced cancer cell invasion by regulating the JAK2/STAT3 signalling pathway and upregulated the expression of vascular endothelial growth factor A (VEGFA) to promote tumor angiogenesis; Overexpressed EphA2 promotes tumor progression through AKT/RSK/PKA-mediated phosphorylation events
